UBP7 (SGD:S000001418)
GO-CAM causal activity model. Organism: Saccharomyces cerevisiae S288C.

Annotated activities:
- UBP7 has cysteine-type deubiquitinase activity [PMID 24746795]
- UBP7 acts in protein deubiquitination [PMID 24746795]
- UBP7 has zinc ion binding [PMID 30358795]
Other statements:
- UBP7 (located in cytoplasm) [PMID 8982460]